Ap2s1: innate immunity interactions
Curated in InnateDB. Organism: Mus musculus.

Eed interacts with Ap2s1 (physical association). coimmunoprecipitation, stem cell, embryo, PMID 24457600; affinity chromatography technology, PMID 24457600